Left side:
- alpha-D-Man-(1->3)-[alpha-D-Man-(1->6)]-beta-D-Man-(1->4)-beta-D-GlcNAc-(1->4)-D-GlcNAc [α-D-Manp-(1→3)-[α-D-Manp-(1→6)]-β-D-Manp-(1→4)-β-D-GlcpNAc-(1→4)-D-GlcpNAc]: CHEBI:53458; formula C34H58N2O26, charge 0; SMILES CC(=O)N[C@H]1[C@H](O[C@H]2[C@H](O)[C@@H](NC(C)=O)C(O)O[C@@H]2CO)O[C@H](CO)[C@@H](O[C@@H]2O[C@H](CO[C@H]3O[C@H](CO)[C@@H](O)[C@H](O)[C@@H]3O)[C@@H](O)[C@H](O[C@H]3O[C@H](CO)[C@@H](O)[C@H](O)[C@@H]3O)[C@@H]2O)[C@@H]1O
- H2O [water]: CHEBI:15377; formula H2O, charge 0; SMILES O
Right side:
- alpha-D-Man-(1->6)-beta-D-Man-(1->4)-beta-D-GlcNAc-(1->4)-D-GlcNAc [α-D-Manp-(1→6)-β-D-Manp-(1→4)-β-D-GlcpNAc-(1→4)-D-GlcpNAc]: CHEBI:145884; formula C28H48N2O21, charge 0; SMILES CC(=O)N[C@H]1[C@H](O[C@H]2[C@H](O)[C@@H](NC(C)=O)C(O)O[C@@H]2CO)O[C@H](CO)[C@@H](O[C@@H]2O[C@H](CO[C@H]3O[C@H](CO)[C@@H](O)[C@H](O)[C@@H]3O)[C@@H](O)[C@H](O)[C@@H]2O)[C@@H]1O
- D-mannose [D-mannopyranose]: CHEBI:4208; formula C6H12O6, charge 0; SMILES OC[C@H]1OC(O)[C@@H](O)[C@@H](O)[C@@H]1O
Reaction SMILES (left to right): CC(=O)N[C@H]1[C@H](O[C@H]2[C@H](O)[C@@H](NC(C)=O)C(O)O[C@@H]2CO)O[C@H](CO)[C@@H](O[C@@H]2O[C@H](CO[C@H]3O[C@H](CO)[C@@H](O)[C@H](O)[C@@H]3O)[C@@H](O)[C@H](O[C@H]3O[C@H](CO)[C@@H](O)[C@H](O)[C@@H]3O)[C@@H]2O)[C@@H]1O.[H]O[H]>>CC(=O)N[C@H]1[C@H](O[C@H]2[C@H](O)[C@@H](NC(C)=O)C(O)O[C@@H]2CO)O[C@H](CO)[C@@H](O[C@@H]2O[C@H](CO[C@H]3O[C@H](CO)[C@@H](O)[C@H](O)[C@@H]3O)[C@@H](O)[C@H](O)[C@@H]2O)[C@@H]1O.OC[C@H]1OC(O)[C@@H](O)[C@@H](O)[C@@H]1O
Status: approved, chemically balanced.

Enzymes curated in Swiss-Prot (6 proteins, 6 organisms):
- Homo sapiens (Human): MAN2B1, Lysosomal alpha-mannosidase (O00754; physiological direction left-to-right; experimental; PMID:16115860)
- Bos taurus (Bovine): MAN2B1, Lysosomal alpha-mannosidase (Q29451; physiological direction left-to-right; by similarity)
- Cavia porcellus (Guinea pig): MAN2B1, Lysosomal alpha-mannosidase (Q8VHC8; physiological direction left-to-right; by similarity)
- Felis catus (Cat) (Felis silvestris catus): MAN2B1, Lysosomal alpha-mannosidase (O46432; physiological direction left-to-right; by similarity)
- Macaca fascicularis (Crab-eating macaque) (Cynomolgus monkey): MAN2B1, Lysosomal alpha-mannosidase (Q60HE9; physiological direction left-to-right; by similarity)
- Mus musculus (Mouse): Man2b1, Lysosomal alpha-mannosidase (O09159; physiological direction left-to-right; by similarity)

Literature: PMID:16115860

These participants make up RHEA:84979: alpha-D-Man-(1->3)-[alpha-D-Man-(1->6)]-beta-D-Man-(1->4)-beta-D-GlcNAc-(1->4)-D-GlcNAc + H2O = alpha-D-Man-(1->6)-beta-D-Man-(1->4)-beta-D-GlcNAc-(1->4)-D-GlcNAc + D-mannose
